Lipoyllysine (Homo sapiens): relations recorded in Recon X
Pathway Commons derived these pairs by rule from the database's reactions. Any PMIDs belong to those reactions, and may not test the pair.

Lipoyllysine is produced from L-lysinium(1+) [PMID 2502979]; lipoate [PMID 2502979].
Lipoyllysine is used to produce L-lysinium(1+) [PMID 2502979]; lipoate [PMID 2502979].